Suomilide B, Suomilide C, Suomilide D, Suomilide E biosynthetic gene cluster from Nostoc   sp. KVJ20 (MIBiG BGC0003044)

Organism: Nostoc   sp. KVJ20 (NCBI taxon 457944)
Biosynthetic class: NRPS, Type I; saccharide (glycosyltransferase BslX (evidence: Sequence-based prediction [doi:10.3389/fmicb.2023.1130018]))
Locus: MT269816.1, positions 1-51001. Evidence linking the locus to the compound: Homology-based prediction [doi:10.3389/fmicb.2023.1130018]
Annotation: completeness unknown, quality high, entry pending.

Compounds
- Suomilide B: C45H72N8O20S, 1076.4584 Da; class Phenylpropanoid, Linear, Liposaccharide; SMILES OC1C2N(C(C(C(C)CC)NC(C(OC)COS(O)(=O)=O)=O)=O)C(C(NCCC3=CCN(C(N)=N)C3)=O)C4C1(OC(N4)=O)CC(OC5C(OC(CCC)=O)C(OC(N)=O)C(OC(CCCCC)=O)C(COC)O5)C2; bioactivity: antibacterial at 100.0 micromolar, cytotoxic at 100.0 micromolar; structure evidence: NMR [doi:10.3389/fmicb.2023.1130018]
- Suomilide C: C39H62N8O19S, 979.0220 Da; class Phenylpropanoid, Linear, Liposaccharide; SMILES OC1C2N(C(C(C(C)CC)NC(C(OC)COS(O)(=O)=O)=O)=O)C(C(NCCC3=CCN(C(N)=N)C3)=O)C4C1(OC(N4)=O)CC(OC5C(OC(CCC)=O)C(OC(N)=O)C(O)C(COC)O5)C2; structure evidence: NMR [doi:10.3389/fmicb.2023.1130018]
- Suomilide D: C41H66N8O19S, 1006.4165 Da; class Phenylpropanoid, Linear, Liposaccharide; SMILES OC1C2N(C(C(C(C)CC)NC(C(OC)COS(O)(=O)=O)=O)=O)C(C(NCCC3=CCN(C(N)=N)C3)=O)C4C1(OC(N4)=O)CC(OC5C(OC(CCCCC)=O)C(OC(N)=O)C(O)C(COC)O5)C2; structure evidence: NMR [doi:10.3389/fmicb.2023.1130018]
- Suomilide E: C43H68N8O20S, 1048.4271 Da; SMILES OC1C2N(C(C(C(C)CC)NC(C(OC)COS(O)(=O)=O)=O)=O)C(C(NCCC3=CCN(C(N)=N)C3)=O)C4C1(OC(N4)=O)CC(OC5C(OC(CCC)=O)C(OC(N)=O)C(OC(CCC)=O)C(COC)O5)C2; structure evidence: NMR [doi:10.3389/fmicb.2023.1130018]

Genes, in cluster order
- bslA (QQH17589.1): non-ribosomal peptide synthetase. predicted role: biosynthetic; domain order FkbH - PCP - Condensation_LCL - AMP-binding - PCP - Epimerization - TIGR01720 - NRPS-COM_Cterm
- bslB (QQH17590.1): hypothetical protein
- bslC (QQH17591.1): adenylyl-sulfate kinase
- bslD (QQH17592.1): Rieske 2Fe-2S domain-containing protein
- bslE (QQH17593.1): type 2 isopentenyl-diphosphate Delta-isomerase
- bslF (QQH17594.1): DMT family transporter. predicted role: transport
- bslG (QQH17595.1): LysR family transcriptional regulator
- bslI (QQH17588.1): cupin domain-containing protein
- bslH (QQH17596.1): short-chain dehydrogenase/reductase. predicted role: biosynthetic, additional; domain order PKS_KR
- bslJ (QQH17597.1): non-ribosomal peptide synthetase. predicted role: biosynthetic; domain order NRPS-COM_Nterm - Condensation_DCL - AMP-binding - PCP - Condensation_LCL - PCP
- bslK (QQH17598.1): Short-Chain Dehydrogenase/Reductase. predicted role: biosynthetic, additional; domain order PKS_KR
- bslL (QQH17599.1): ABC transporter substrate-binding protein. predicted role: transport
- bslM (QQH17600.1): isopenicillin N synthase family oxygenase. predicted role: biosynthetic, additional; domains 2OG-FeII_Oxy
- bslN (QQH17601.1): isopenicillin N synthase family oxygenase. predicted role: biosynthetic, additional; domains 2OG-FeII_Oxy
- bslO (QQH17602.1): hypothetical protein
- bslP (QQH17603.1): MBOAT family protein
- bslQ (QQH17604.1): class I SAM-dependent methyltransferase
- bslR (QQH17605.1): carbamoyltransferase. predicted role: biosynthetic, additional; domains Carbam_trans_N
- sxtJ (QQH17606.1): SxtJ
- bslS (QQH17607.1): hypothetical protein
- bslT1 (QQH17608.1): SGNH/GDSL hydrolase family protein
- bslT2 (QQH17609.1): SGNH/GDSL hydrolase family protein
- bslU1 (QQH17611.1): carbohydrate-binding protein
- bslU2 (QQH17610.1): carbohydrate-binding protein
- bslV (QQH17612.1): radical SAM protein. predicted role: biosynthetic, additional; domains PF04055
- bslW (QQH17613.1): isopenicillin N synthase family oxygenase. predicted role: biosynthetic, additional; domains 2OG-FeII_Oxy
- bslW2 (QQH17614.1): isopenicillin N synthase family oxygenase. predicted role: biosynthetic, additional; domains 2OG-FeII_Oxy
- bslY (QQH17615.1): aldo/keto reductase. predicted role: biosynthetic, additional
- bslY_rename1 (QQH17616.1): glycosyltransferase family 4 protein. predicted role: biosynthetic, additional; domains Glycos_transf_1
- bslZ1 (QQH17618.1): MFS transporter. predicted role: transport
- bslZ2 (QQH17617.1): ABC transporter ATP-binding protein/permease. predicted role: transport

References: doi:10.3389/fmicb.2023.1130018